Transferred to 3.1.27.3
EC 3.1.4.8
Class: Hydrolases > Acting on ester bonds > Phosphoric-diester hydrolases

[Comment]
Transferred entry: Aspergillus oryzae ribonuclease. Now EC 3.1.27.3, ribonuclease T1

[History]
EC 3.1.4.8 created 1961, transferred 1965 to EC 2.7.7.26, reinstated 1972, deleted 1978
